Drug: Cadazolid (USAN/INN)
KEGG drug D11207

[Properties]
- Formula: C29H29F2N3O8
- Exact mass: 585.1923
- Mol weight: 585.55

[Efficacy]
- Antibacterial, Protein biosynthesis inhibitor

[Targets]
- 50S ribosomal subunit

[Class]
- Antibacterial
- DG01789  Oxazolidinone antibiotic

[Classification]
- Drug groups > Antibacterial > DG01789  Oxazolidinone antibiotic
- Antimicrobials > Antibacterials > Protein biosynthesis inhibitor > Oxazolidinone

[Comment]
- Oxazolidinones
- Treatment of Clostridium difficile infection

[Cross-references]
- CAS: 1025097-10-2
- PubChem: 384585185
- PDB-CCD: JJH[PDBj]
